CMP-3-deoxy-D-manno-octulosonate biosynthesis in Actinobacillus pleuropneumoniae serotype 7 (strain AP76)

Class: Nucleotide-sugar biosynthesis

Sub-pathway: CMP-3-deoxy-D-manno-octulosonate from 3-deoxy-D-manno-octulosonate and CTP
Step 1 of 1: 3-deoxy-manno-octulosonate cytidylyltransferase, gene kdsB (APP7_0085), UniProt B3GZS5, EC 2.7.7.38
  3-deoxy-alpha-D-manno-oct-2-ulosonate + CTP = CMP-3-deoxy-beta-D-manno-octulosonate + diphosphate [RHEA:23448]
  Location: Cytoplasm
  Evidence for the pathway: by sequence model
